Network analysis by Ingenuity Pathway Analysis (IPA)
Downstream Effectors of ILK in Cisplatin-Resistant Ovarian Cancer. Jeyshka M. Reyes-González, et al. Cancers (Basel). 2020 Apr;12(4):880. PMC7226328, F4

Network analysis by Ingenuity Pathway Analysis (IPA). The top two altered networks following siRNA-mediated ILK targeting are shown. (A) The top network includes molecules associated with nervous system development and function, organ morphology, and organismal development. (B) The second top network includes molecules associated with cell death and survival, cancer, and immunological disease. Green and red symbols denote downregulated and upregulated genes, respectively.

Possible Homo sapiens genes, matched automatically to the figure's text: VEGFA, CXCL12, NRXN1, COL13A1, ARMCX2, PPARD, AR, ESR2, DAXX, NCOA2, NPTX1, COL18A1, GRIA4, SFRP4, MIR466, SMAD2, SMAD3, NANOG, EP300, CREBBP, ANKRD22, SRSF3, PCDH11Y
Possible Mus musculus genes, matched automatically to the figure's text: Vegfa, Cxcl12, Nrxn1, Col13a1, Armcx2, Ppard, Ar, Esr2, Daxx, Ncoa2, Nptx1, Col18a1, Gria4, Sfrp4, Mir466, Smad2, Smad3, Nanog, Ep300, Crebbp, Ankrd22, Srsf3
